Reactions of EC class 1.14.11 outside named pathways (BKMS-react) (part 2 of 2)

- (R)-3-[(carboxymethyl)amino]fatty acid dioxygenase/decarboxylase (EC 1.14.11.78): (R)-3-[(carboxylmethyl)amino]butanoate + 2-oxoglutarate + dioxygen + H+ = (3R)-3-isocyanylbutanoate + succinate + CO2 + H2O
   note: natural substrates
   ids: MetaCyc RXN-22657
-  (EC 1.14.11.ba): 5-hydroxymethylcytosine in DNA + 2-oxoglutarate + dioxygen = 5-formylcytosine in DNA + succinate + CO2 + H2O
   note: natural substrates, nucleotide
   ids: MetaCyc RXN-23269
-  (EC 1.14.11.ba): 5-formylcytosine in DNA + 2-oxoglutarate + dioxygen = 5-carboxycytosine in DNA + succinate + CO2 + H+
   note: natural substrates, nucleotide
   ids: MetaCyc RXN-23270
-  (EC 1.14.11.bb): 4'-methoxycyclopeptine + 2-oxoglutarate + dioxygen = (-)-4'-methoxycyclopenine + succinate + CO2 + H2O
   note: natural substrates
   ids: MetaCyc RXN-23371
-  (EC 1.14.11.bb): cyclopeptine + 2-oxoglutarate + dioxygen = (-)-cyclopenine + succinate + CO2 + H2O
   note: natural substrates
   ids: MetaCyc RXN-23372
-  (EC 1.14.11): gibberellin A13 + 2-oxoglutarate + dioxygen = gibberellin A43 + succinate + CO2
   note: natural substrates
   ids: MetaCyc RXN-6542
-  (EC 1.14.11): gibberellin A25 + 2-oxoglutarate + dioxygen = gibberellin A46 + succinate + CO2
   note: natural substrates
   ids: MetaCyc RXN-6543
-  (EC 1.14.11): gibberellin A17 + 2-oxoglutarate + dioxygen = gibberellin A28 + succinate + CO2
   note: natural substrates
   ids: MetaCyc RXN-6546
-  (EC 1.14.11): gibberellin A28 + 2-oxoglutarate + dioxygen = (2betaOH)-gibberellin28 + succinate + CO2
   note: natural substrates
   ids: MetaCyc RXN-6547
-  (EC 1.14.11): [protein] N6-methyl-L-lysine + 2-oxoglutarate + dioxygen = [protein]-L-lysine + succinate + formaldehyde + CO2
   note: natural substrates, protein
   ids: MetaCyc RXN-8661
-  (EC 1.14.11): 2-chloro-4-methyl-phenoxyacetate + 2-oxoglutarate + dioxygen = 2-chloro-4-methylphenol + glyoxylate + succinate + CO2
   note: natural substrates
   ids: MetaCyc RXN-9901
- [50S ribosomal protein L16]-arginine 3-hydroxylase (EC 1.14.11.47): [50S ribosomal subunit protein L16]-L-arginine81 + 2-oxoglutarate + dioxygen = [50S ribosomal subunit protein L16]-(3R)-3-hydroxy-L-arginine81 + succinate + CO2
   note: natural substrates, protein
   ids: MetaCyc RXN0-7090
- DNA oxidative demethylase (EC 1.14.11.33): N1-ethyladenine in DNA + 2-oxoglutarate + dioxygen = adenine in DNA + acetaldehyde + succinate + CO2
   note: natural substrates, nucleotide
   ids: MetaCyc RXN0-986
- gibberellin 2beta-dioxygenase (EC 1.14.11.13): gibberellin 15 + 2-oxoglutarate + O2 = gibberellin 24 + succinate + CO2
   note: natural substrates
   ids: BRENDA BS461601
- procollagen-proline 4-dioxygenase (EC 1.14.11.2); hypoxia-inducible factor-proline dioxygenase (EC 1.14.11.29); hypoxia-inducible factor-asparagine dioxygenase (EC 1.14.11.30): hypoxia-inducible factor-L-proline + 2-oxoglutarate + O2 = hypoxia-inducible factor-(4R)-4-hydroxy-L-proline + succinate + CO2
   note: natural substrates, protein
   ids: BRENDA BR49143
- DNA oxidative demethylase (EC 1.14.11.33); mRNA N6-methyladenine demethylase (EC 1.14.11.53): N6-methyladenine + 2-oxoglutarate + O2 = adenine + formaldehyde + succinate + CO2
   note: natural substrates
   ids: BRENDA BS424923
- [histone H3]-dimethyl-L-lysine36 demethylase (EC 1.14.11.27); [histone H3]-dimethyl-L-lysine9 demethylase (EC 1.14.11.65); [histone H3]-trimethyl-L-lysine9 demethylase (EC 1.14.11.66); [histone H3]-trimethyl-L-lysine4 demethylase (EC 1.14.11.67): [histone H3]-N6,N6-dimethyl-L-lysine4 + 2 2-oxoglutarate + 2 O2 = [histone H3]-L-lysine4 + 2 succinate + 2 formaldehyde + 2 CO2
   note: natural substrates
   ids: BRENDA BS402988
- [histone H3]-trimethyl-L-lysine4 demethylase (EC 1.14.11.67): [histone H3]-N6,N6,N6-trimethyl-L-lysine4 + 2 2-oxoglutarate + 2 O2 = [histone H3]-N6-methyl-L-lysine4 + 2 succinate + 2 formaldehyde + 2 CO2
   note: natural substrates
   ids: BRENDA BS454720
- [histone H3]-trimethyl-L-lysine4 demethylase (EC 1.14.11.67): [histone H3]-N6,N6-drimethyl-L-lysine 4 + 2-oxoglutarate + O2 = [histone H3]-N6-methyl-L-lysine 4 + succinate + formaldehyde + CO2
   note: natural substrates
   ids: BRENDA BS449052
- [histone H3]-trimethyl-L-lysine9 demethylase (EC 1.14.11.66): [histone H3]-N6,N6,N6-trimethyl-L-lysine9 + 2 2-oxoglutarate + 2 O2 = [histone H3]-L-lysine9 + 2 succinate + 2 formaldehyde + 2 CO2
   note: natural substrates
   ids: BRENDA BS402986
- [histone H3]-dimethyl-L-lysine36 demethylase (EC 1.14.11.27); [histone H3]-trimethyl-L-lysine36 demethylase (EC 1.14.11.69): dimethyl-histone 3 L-lysine 36 + 2-oxoglutarate + O2 = methyl-histone 3 L-lysine 36 + succinate + formaldehyde + CO2
   note: natural substrates
   ids: BRENDA BS394838
- [histone H3]-dimethyl-L-lysine9 demethylase (EC 1.14.11.65): histone H4 N6-methyl-L-lysine20 + 2-oxoglutarate + O2 = histone H4 L-lysine20 + succinate + formaldehyde + CO2
   note: natural substrates
   ids: BRENDA BS442428
- [histone H3]-dimethyl-L-lysine36 demethylase (EC 1.14.11.27); [histone H3]-dimethyl-L-lysine9 demethylase (EC 1.14.11.65): protein 6-N,6-N-dimethyl-L-lysine + 2-oxoglutarate + O2 = protein 6-N-methyl-L-lysine + succinate + formaldehyde + CO2
   note: natural substrates
   ids: BRENDA BS383336
- thebaine 6-O-demethylase (EC 1.14.11.31): oripavine + 2-oxoglutarate + O2 = morphinane + formaldehyde + succinate + CO2
   note: natural substrates
   ids: BRENDA BS440366
- codeine 3-O-demethylase (EC 1.14.11.32): neopine + 2-oxoglutarate + O2 = neomorphine + formaldehyde + succinate + CO2
   note: natural substrates
   ids: BRENDA BS440348
- [histone H3]-dimethyl-L-lysine36 demethylase (EC 1.14.11.27); [histone H3]-dimethyl-L-lysine9 demethylase (EC 1.14.11.65): protein 6-N-methyl-L-lysine + 2-oxoglutarate + O2 = protein L-lysine + succinate + formaldehyde + CO2
   note: natural substrates
   ids: BRENDA BS383337
- DNA oxidative demethylase (EC 1.14.11.33): single-stranded DNA-3-methylcytosine + 2-oxoglutarate + O2 = DNA-cytosine + formaldehyde + succinate + CO2
   note: natural substrates, generic, nucleotide
   ids: BRENDA BS415753
- DNA oxidative demethylase (EC 1.14.11.33): double-stranded DNA-3-methylcytosine + 2-oxoglutarate + O2 = DNA-cytosine + formaldehyde + succinate + CO2
   note: natural substrates, generic, nucleotide
   ids: BRENDA BS415627
- DNA oxidative demethylase (EC 1.14.11.33): DNA-3-methylcytosine + 2-oxoglutarate + O2 = DNA-cytosine + formaldehyde + succinate + CO2
   note: natural substrates, generic, nucleotide
   ids: BRENDA BS416950
- DNA oxidative demethylase (EC 1.14.11.33): N3-methylcytosine + 2-oxoglutarate + O2 = cytosine + formaldehyde + succinate + CO2
   note: natural substrates
   ids: BRENDA BS424917
- thebaine 6-O-demethylase (EC 1.14.11.31): thebaine + 2-oxoglutarate + O2 = codeinone + formaldehyde + succinate + CO2
   note: natural substrates
   ids: BRENDA BS440409
- [histone H3]-trimethyl-L-lysine36 demethylase (EC 1.14.11.69): trimethyl-histone 3 L-lysine 36 + 2-oxoglutarate + O2 = dimethyl-histone 3 L-lysine 36 + succinate + formaldehyde + CO2
   note: natural substrates
   ids: BRENDA BS395005
- DNA oxidative demethylase (EC 1.14.11.33): single-stranded DNA-1-methyladenine + 2-oxoglutarate + O2 = DNA-adenine + formaldehyde + succinate + CO2
   note: natural substrates, generic, nucleotide
   ids: BRENDA BS415752
- DNA oxidative demethylase (EC 1.14.11.33): double-stranded DNA-1-methyladenine + 2-oxoglutarate + O2 = DNA-adenine + formaldehyde + succinate + CO2
   note: natural substrates, generic, nucleotide
   ids: BRENDA BS415626
- DNA oxidative demethylase (EC 1.14.11.33): DNA-1,N6-ethenoadenine + 2-oxoglutarate + O2 = DNA-adenine + formaldehyde + succinate + CO2
   note: natural substrates, generic, nucleotide
   ids: BRENDA BS440220
- DNA oxidative demethylase (EC 1.14.11.33): DNA-1-methyladenine + 2-oxoglutarate + O2 = DNA-adenine + formaldehyde + succinate + CO2
   note: natural substrates, generic, nucleotide
   ids: BRENDA BS416949
- [histone H3]-trimethyl-L-lysine9 demethylase (EC 1.14.11.66): [protein p53]-N6,N6-dimethyl-L-lysine370 + 2-oxoglutarate + O2 = [protein p53]-L-lysine370 + succinate + formaldehyde + CO2
   note: natural substrates
   ids: BRENDA BS402997
- [histone H3]-trimethyl-L-lysine9 demethylase (EC 1.14.11.66): [protein p53]-N6-methyl-L-lysine370 + 2-oxoglutarate + O2 = [protein p53]-L-lysine370 + succinate + formaldehyde + CO2
   note: natural substrates
   ids: BRENDA BS402998
- DNA oxidative demethylase (EC 1.14.11.33): DNA-base-CH3 + 2-oxoglutarate + O2 = DNA-base + formaldehyde + succinate + CO2
   note: natural substrates, generic, nucleotide, protein
   ids: BRENDA BR49587
- [histone H3]-trimethyl-L-lysine4 demethylase (EC 1.14.11.67): histone H3 N6,N6,N6-trimethyl-L-lysine4 + 2-oxoglutarate + O2 = histone H3 N6,N6-dimethyl-L-lysine4 + succinate + formaldehyde + CO2
   note: natural substrates
   ids: BRENDA BS413403
- [histone H3]-trimethyl-L-lysine4 demethylase (EC 1.14.11.67): histone H3 N6,N6-dimethyl-L-lysine4 + 2-oxoglutarate + O2 = histone H3 N6-methyl-L-lysine4 + succinate + formaldehyde + CO2
   note: natural substrates
   ids: BRENDA BS413406
- [histone H3]-trimethyl-L-lysine4 demethylase (EC 1.14.11.67): histone H3 N6-dimethyl-L-lysine4 + 2-oxoglutarate + O2 = histone H3 L-lysine4 + succinate + formaldehyde + CO2
   note: natural substrates
   ids: BRENDA BS442427
- [histone H3]-trimethyl-L-lysine4 demethylase (EC 1.14.11.67): histone H3 N6-methyl-L-lysine4 + 2-oxoglutarate + O2 = histone H3 L-lysine4 + succinate + formaldehyde + CO2
   note: natural substrates
   ids: BRENDA BS413409
- DNA oxidative demethylase (EC 1.14.11.33): DNA-1-methylguanine + 2-oxoglutarate + O2 = DNA-guanine + formaldehyde + succinate + CO2
   note: natural substrates, generic, nucleotide
   ids: BRENDA BS415622
- DNA oxidative demethylase (EC 1.14.11.33): DNA-3-methylthymine + 2-oxoglutarate + O2 = DNA-thymine + formaldehyde + succinate + CO2
   note: natural substrates, generic, nucleotide
   ids: BRENDA BS415624
- DNA oxidative demethylase (EC 1.14.11.33): methylated double-stranded bacteriophage lambda + 2-oxoglutarate + O2 = double-stranded bacteriophage lambda + formaldehyde + succinate + CO2
   note: natural substrates
   ids: BRENDA BS415680
- DNA oxidative demethylase (EC 1.14.11.33): methylated RNA bacteriophage MS2 + 2-oxoglutarate + O2 = RNA bacteriophage MS2 + formaldehyde + succinate + CO2
   note: natural substrates, generic, nucleotide
   ids: BRENDA BS415681
- [histone H3]-dimethyl-L-lysine36 demethylase (EC 1.14.11.27): protein C/EBPalpha-N6,N6-dimethyl-L-lysine + 2-oxoglutarate + O2 = protein C/EBPalpha-N6-methyl-L-lysine + succinate + formaldehyde + CO2
   note: natural substrates
   ids: BRENDA BS424971
- DNA oxidative demethylase (EC 1.14.11.33): RNA-base-CH3 + 2-oxoglutarate + O2 = RNA-base + formaldehyde + succinate + CO2
   note: natural substrates, generic, protein
   ids: BRENDA BS424993
- mRNA N6-methyladenine demethylase (EC 1.14.11.53): N6-methyladenine in NANOG mRNA + 2-oxoglutarate + O2 = adenine in NANOG mRNA + formaldehyde + succinate + CO2
   note: natural substrates, generic
   ids: BRENDA BS436515
- mRNA N1-methyladenine demethylase (EC 1.14.11.54): N1-methyladenine in ssDNA + 2-oxoglutarate + O2 = adenine in ssDNA + formaldehyde + succinate + CO2
   note: natural substrates, generic
   ids: BRENDA BS440336
- DNA oxidative demethylase (EC 1.14.11.33): DNA-2-methylguanosine + 2-oxoglutarate + O2 = DNA-guanosine + formaldehyde + succinate + CO2
   note: natural substrates, generic
   ids: BRENDA BS440226
- [histone H3]-dimethyl-L-lysine36 demethylase (EC 1.14.11.27): histone H3 N6,N6,N6-trimethyl-L-lysine26 + 2-oxoglutarate + O2 = histone H3 N6,N6-dimethyl-L-lysine26 + succinate + formaldehyde + CO2
   note: natural substrates
   ids: BRENDA BS442424
- [histone H3]-trimethyl-L-lysine56 demethylase (EC 1.14.11.B19): a [histone H3]-N6,N6,N6-trimethyl-L-lysine56 + 3 2-oxoglutarate + 3 O2 = a [histone H3]-L-lysine56 + 3 succinate + 3 formaldehyde + 3 CO2
   note: natural substrates, generic
   ids: BRENDA BR52959
- [histone H3]-trimethyl-L-lysine56 demethylase (EC 1.14.11.B19): a [histone H3]-N6,N6,N6-trimethyl-L-lysine56 + 2-oxoglutarate + O2 = a [histone H3]-N6,N6-dimethyl-L-lysine56 + succinate + formaldehyde + CO2
   note: natural substrates, generic
   ids: BRENDA BR52960
- [histone H3]-trimethyl-L-lysine56 demethylase (EC 1.14.11.B19): a [histone H3]-N6,N6-dimethyl-L-lysine56 + 2-oxoglutarate + O2 = a [histone H3]-N6-methyl-L-lysine56 + succinate + formaldehyde + CO2
   note: natural substrates, generic
   ids: BRENDA BR52961
- [histone H3]-trimethyl-L-lysine9 demethylase (EC 1.14.11.66); [histone H3]-trimethyl-L-lysine36 demethylase (EC 1.14.11.69): [histone H3]-N6,N6,N6-trimethyl-L-lysine 26 + 2-oxoglutarate + O2 = [histone H3]-N6,N6-dimethyl-L-lysine 26 + succinate + formaldehyde + CO2
   note: natural substrates
   ids: BRENDA BS449032
- [histone H3]-trimethyl-L-lysine56 demethylase (EC 1.14.11.B19): [histone H3]-N6,N6,N6-trimethyl-L-lysine56 + 2-oxoglutarate + O2 = [histone H3]-N6,N6-dimethyl-L-lysine56 + succinate + formaldehyde + CO2
   note: natural substrates
   ids: BRENDA BS449038
- [histone H3]-trimethyl-L-lysine27 demethylase (EC 1.14.11.68): [histone H3]-N6,N6,N6-trimethyllysine27 + 2-oxoglutarate + O2 = [histone H3]-N6,N6-dimethyllysine27 + succinate + formaldehyde + CO2
   note: natural substrates
   ids: BRENDA BS449040
- [histone H3]-trimethyl-L-lysine36 demethylase (EC 1.14.11.69): [histone H3]-N6,N6,N6-trimethyllysine36 + 2-oxoglutarate + O2 = [histone H3]-N6,N6-dimethyllysine36 + succinate + formaldehyde + CO2
   note: natural substrates
   ids: BRENDA BS449042
- [histone H3]-trimethyl-L-lysine56 demethylase (EC 1.14.11.B19): [histone H3]-N6,N6,N6-trimethyl-L-lysine56 + 2 2-oxoglutarate + 2 O2 = [histone H3]-N6-methyl-L-lysine56 + 2 succinate + 2 formaldehyde + 2 CO2
   note: natural substrates
   ids: BRENDA BS449037
- [histone H3]-trimethyl-L-lysine56 demethylase (EC 1.14.11.B19): [histone H3]-N6,N6-dimethyl-L-lysine56 + 2-oxoglutarate + O2 = [histone H3]-N6-methyl-L-lysine56 + succinate + formaldehyde + CO2
   note: natural substrates
   ids: BRENDA BS449049
- [histone H3]-trimethyl-L-lysine27 demethylase (EC 1.14.11.68): [histone H3]-N6,N6,N6-trimethyllysine27 + 2 2-oxoglutarate + 2 O2 = [histone H3]-N6-methyllysine27 + 2 succinate + 2 formaldehyde + 2 CO2
   note: natural substrates
   ids: BRENDA BS449039
- [histone H3]-trimethyl-L-lysine27 demethylase (EC 1.14.11.68): [histone H3]-N6,N6-dimethyllysine27 + 2-oxoglutarate + O2 = [histone H3]-N6-methyllysine27 + succinate + formaldehyde + CO2
   note: natural substrates
   ids: BRENDA BS449050
- [histone H3]-trimethyl-L-lysine36 demethylase (EC 1.14.11.69): [histone H3]-N6,N6,N6-trimethyllysine36 + 2 2-oxoglutarate + 2 O2 = [histone H3]-N6-methyllysine36 + 2 succinate + 2 formaldehyde + 2 CO2
   note: natural substrates
   ids: BRENDA BS449041
- [histone H3]-trimethyl-L-lysine36 demethylase (EC 1.14.11.69): [histone H3]-N6,N6-dimethyllysine36 + 2-oxoglutarate + O2 = [histone H3]-N6-methyllysine36 + succinate + formaldehyde + CO2
   note: natural substrates
   ids: BRENDA BS449051
- [histone H3]-trimethyl-L-lysine9 demethylase (EC 1.14.11.66): [polycomb 2 protein]-N6,N6-dimethyl-L-lysine191 + 2-oxoglutarate + O2 = [polycomb 2 protein]-N6-methyl-L-lysine191 + succinate + formaldehyde + CO2
   note: natural substrates, generic
   ids: BRENDA BS454731
- L-isoleucine 4-hydroxylase (EC 1.14.11.45): (2S,3R,4S)-4-hydroxy-L-isoleucine + 2-oxoglutarate + O2 = (2S,3R)-2-amino-3-methyl-4-ketopentanoate + succinate + CO2
   note: natural substrates
   ids: BRENDA BS429090
- flavanone 3-dioxygenase (EC 1.14.11.9): a flavanone + 2-oxoglutarate + O2 = a dihydroflavonol + succinate + CO2
   note: natural substrates, generic
   ids: BRENDA BS424623
- procollagen-lysine 5-dioxygenase (EC 1.14.11.4): mannan-binding lectin-A-L-lysine + 2-oxoglutarate + O2 = mannan-binding lectin-A-5-hydroxy-L-lysine + succinate + CO2
   note: natural substrates
   ids: BRENDA BS442472
- procollagen-lysine 5-dioxygenase (EC 1.14.11.4): [procollagen]-L-lysine + 2-oxoglutarate + O2 = [procollagen]-(2S,5R)-5-hydroxy-L-lysine + succinate + CO2
   note: natural substrates
   ids: BRENDA BR40450
- procollagen-proline 4-dioxygenase (EC 1.14.11.2): Argonaute 2 + 2-oxoglutarate + O2 = 4-hydroxyproline-Argonaute 2 + succinate + CO2
   note: natural substrates
   ids: BRENDA BS402433
- 31-hydroxy-L-isoleucine 4-dioxygenase (EC 1.14.11.75): (3S)-3'-hydroxy-L-isoleucine + 2-oxoglutarate + O2 = (3S,4R)-3',4-dihydroxy-L-isoleucine + succinate + CO2
   note: natural substrates
   ids: BRENDA BS448352
- (R)-3-[(carboxymethyl)amino]fatty acid dioxygenase/decarboxylase (EC 1.14.11.78): a (3R)-3-[(carboxylmethyl)amino]fatty acid + 2-oxoglutarate + O2 = a (3R)-3-([carboxy(hydroxy)methyl]amino)fatty acid + succinate + CO2
   note: natural substrates, generic
   ids: BRENDA BR53451
- (R)-3-[(carboxymethyl)amino]fatty acid dioxygenase/decarboxylase (EC 1.14.11.78): a (3R)-3-([carboxy(hydroxy)methyl]amino)fatty acid + 2-oxoglutarate + O2 = a (3R)-3-isocyanyl-fatty acid + succinate + 2 CO2 + 2 H2O
   note: natural substrates, generic
   ids: BRENDA BR53452
- (R)-3-[(carboxymethyl)amino]fatty acid dioxygenase/decarboxylase (EC 1.14.11.78): a (3R)-3-[carboxy(hydroxy)methyl]amino fatty acid + 2-oxoglutarate + O2 = a (3R)-3-isocyanyl-fatty acid + succinate + 2 CO2 + 2 H2O
   note: natural substrates, generic
   ids: BRENDA BS461509
- thymine dioxygenase (EC 1.14.11.6): thymine + 2-oxoglutarate + 2 O2 = uracil-5-carboxylate + succinate + CO2 + H2O
   note: natural substrates
   ids: BRENDA BS375328
- procollagen-proline 3-dioxygenase (EC 1.14.11.7): procollagen + 2-oxoglutarate + O2 = procollagen trans-3-hydroxy-L-proline + succinate + CO2
   note: natural substrates, protein
   ids: BRENDA BS370263
- pyrimidine-deoxynucleoside 2'-dioxygenase (EC 1.14.11.3): thymidine + 2-oxoglutarate + O2 = 5-methyluridine + succinate + CO2
   note: natural substrates
   ids: BRENDA BS370265
- pyrimidine-deoxynucleoside 2'-dioxygenase (EC 1.14.11.3): thymidine + 2-oxoglutarate + O2 = 5-hydroxymethyluridine + succinate + CO2
   note: natural substrates
   ids: BRENDA BS425060
- carotenoid 4,4'-beta-ionone ring oxygenase (EC 1.14.11.B16): beta-carotene + 2-oxoglutarate + O2 + H2O = canthaxanthin + succinate + CO2 + 4 H+
   note: natural substrates
   ids: BRENDA BR50372
- deacetoxycephalosporin-C hydroxylase (EC 1.14.11.26): 3-exomethylenecephalosporin + 2-oxoglutarate + O2 = deacetoxycephalosporin C + succinate + CO2 + H2O
   note: natural substrates
   ids: BRENDA BS402350
- gibberellin 2beta-dioxygenase (EC 1.14.11.13): gibberellin + 2-oxoglutarate + O2 = 2beta-hydroxygibberellin + succinate + CO2
   note: natural substrates
   ids: BRENDA BS402657
- hypoxia-inducible factor-asparagine dioxygenase (EC 1.14.11.30): hypoxia-inducible factor-L-asparagine + 2-oxoglutarate + O2 = hypoxia-inducible factor-(3S)-3-hydroxy-L-asparagine + succinate + CO2
   note: natural substrates, protein
   ids: BRENDA BR49144
- carotenoid 4,4'-beta-ionone ring oxygenase (EC 1.14.11.B16): zeaxanthin + 2-oxoglutarate + O2 + H2O = astaxanthin + succinate + CO2 + 4 H+
   note: natural substrates
   ids: BRENDA BS440422
- S-(L-glutamyl)-[peptidyl-carrier protein]-3-hydroxylase (3-hydroxylating, erythro-hydroxy-L-glutamyl-[peptidyl-carrier-protein]-forming) (EC 1.14.11.B15): S-(L-glutamyl)-[peptidyl-carrier protein of nonribosomal peptide synthetase KtzH] + 2-oxoglutarate + O2 = S-(erythro-3-hydroxy-L-glutamyl)-[peptidyl-carrier-protein of nonribosomal peptide synthetase KtzH] + succinate + CO2
   note: natural substrates, generic, protein
   ids: BRENDA BR50841
- S-(L-glutamyl)-[peptidyl-carrier protein]-3-hydroxylase (3-hydroxylating, S-(threo-3-hydroxy-L-glutamyl)-[peptidyl-carrier-protein]-forming) (EC 1.14.11.B17): S-(L-glutamyl)-[peptidyl-carrier protein of nonribosomal peptide synthetase KtzH] + 2-oxoglutarate + O2 = S-(threo-3-hydroxy-L-glutamyl)-[peptidyl-carrier-protein of nonribosomal peptide synthetase KtzH] + succinate + CO2
   note: natural substrates, generic, protein
   ids: BRENDA BR50842
- procollagen-lysine 5-dioxygenase (EC 1.14.11.4): collagen + 2-oxoglutarate + O2 = 5-hydroxylysyl-collagen + succinate + CO2
   note: natural substrates, protein
   ids: BRENDA BS370264
- peptide-aspartate beta-dioxygenase (EC 1.14.11.16): peptide L-asparagine + 2-oxoglutarate + O2 = peptide 3-hydroxy-L-asparagine + succinate + CO2
   note: natural substrates, generic
   ids: BRENDA BS288733
- tRNAPhe (7-(3-amino-3-carboxypropyl)wyosine37-C2)-hydroxylase (EC 1.14.11.42): 7-(3-amino-3-carboxypropyl)wyosine37 in tRNAPhe + 2-oxoglutarate + O2 = 7-(2-hydroxy-3-amino-3-carboxypropyl)wyosine37 in tRNAPhe + succinate + CO2
   note: natural substrates, nucleotide
   ids: BRENDA BR50741
- procollagen-lysine 5-dioxygenase (EC 1.14.11.4): L-lysine-[collagen] + 2-oxoglutarate + O2 = 5-hydroxy-L-lysine-[collagen] + succinate + CO2
   note: natural substrates
   ids: BRENDA BS402737
- procollagen-lysine 5-dioxygenase (EC 1.14.11.4): L-lysine-[U2AF65] + 2-oxoglutarate + O2 = 5-hydroxy-L-lysine-[U2AF65] + succinate + CO2
   note: natural substrates
   ids: BRENDA BS402738
- hypoxia-inducible factor-proline dioxygenase (EC 1.14.11.29): hypoxia-inducible factor-proline + 2-oxoglutarate + O2 = hypoxia-inducible factor-(3S)-3-hydroxy-proline + succinate + CO2
   note: natural substrates, protein
   ids: BRENDA BS424835
- [50S ribosomal protein L16]-arginine 3-hydroxylase (EC 1.14.11.47): [50S ribosomal protein L16]-L-Arg81 + 2-oxoglutarate + O2 = [50S ribosomal protein L16]-(3R)-3-hydroxy-L-Arg81 + succinate + CO2
   note: natural substrates
   ids: BRENDA BR51155
- hypoxia-inducible factor-proline dioxygenase (EC 1.14.11.29): hypoxia-inducible factor 1 alpha-L-proline + 2-oxoglutarate + O2 = hypoxia-inducible factor 1alpha-trans-4-hydroxy-L-proline + succinate + CO2
   note: natural substrates
   ids: BRENDA BS440275
- hypoxia-inducible factor-proline dioxygenase (EC 1.14.11.29): hypoxia-inducible factor 1alpha-L-proline + 2-oxoglutarate + O2 = hypoxia-inducible factor 1alpha-trans-4-hydroxy-L-proline + succinate + CO2
   note: natural substrates
   ids: BRENDA BS440276
- procollagen-lysine 5-dioxygenase (EC 1.14.11.4): adiponectin-L-lysine + 2-oxoglutarate + O2 = adiponectin-5-hydroxy-L-lysine + succinate + CO2
   note: natural substrates, generic
   ids: BRENDA BS442256
- chalcone 3-hydroxylase (EC 1.14.11.B18): isoliquiritigenin + 2-oxoglutarate + O2 = butein + succinate + CO2
   note: natural substrates
   ids: BRENDA BR52493
- ergot alkaloid dioxygenase (EC 1.14.11.B22): an ergot alkaloid + 2-oxoglutarate + O2 = a hydroxylated ergot alkaloid + succinate + CO2 + H2O
   note: natural substrates
   ids: BRENDA BR53492
- (R)-3-[(carboxymethyl)amino]fatty acid dioxygenase/decarboxylase (EC 1.14.11.78): a (3R)-3-[(carboxylmethyl)amino]fatty acid + 2-oxoglutarate + O2 = a (3R)-3-[carboxy(hydroxy)methyl]amino fatty acid + succinate + CO2
   note: natural substrates, generic
   ids: BRENDA BS461508
- gibberellin 2beta-dioxygenase (EC 1.14.11.13): gibberellin 15 + 2-oxoglutarate + O2 = gibberellin 25 + succinate + CO2
   note: natural substrates
   ids: BRENDA BS461602
- gibberellin 2beta-dioxygenase (EC 1.14.11.13): gibberellin 9 + 2-oxoglutarate + O2 = gibberellin 40 + succinate + CO2
   note: natural substrates
   ids: BRENDA BS461606
- gibberellin 2beta-dioxygenase (EC 1.14.11.13): gibberellin 25 + 2-oxoglutarate + O2 = gibberellin 46 + succinate + CO2
   note: natural substrates
   ids: BRENDA BS461604
- gibberellin 2beta-dioxygenase (EC 1.14.11.13): gibberellin 4 + 2-oxoglutarate + O2 = gibberellin 47 + succinate + CO2
   note: natural substrates
   ids: BRENDA BS461605
- gibberellin 3beta-dioxygenase (EC 1.14.11.15): gibberellin 9 + 2-oxoglutarate + O2 = gibberellin 7 + succinate + CO2
   note: natural substrates
   ids: BRENDA BS461607
- protein-L-histidine (3S)-3-hydroxylase (EC 1.14.11.79): [Rpl27a]-L-histidine39 + 2-oxoglutarate + O2 = [Rpl27a]-(3S)-3-hydroxy-L-histidine39 + succinate + CO2
   note: natural substrates
   ids: BRENDA BS461725
- protein-L-histidine (3S)-3-hydroxylase (EC 1.14.11.79): [Rpl8]-L-histidine216 + 2-oxoglutarate + O2 = [Rpl8]-(3S)-3-hydroxy-L-histidine216 + succinate + CO2
   note: natural substrates
   ids: BRENDA BS461726
- gibberellin 2beta-dioxygenase (EC 1.14.11.13): gibberellin 12 + 2-oxoglutarate + O2 = gibberellin 110 + succinate + CO2
   note: natural substrates
   ids: BRENDA BS375137
- gibberellin 2beta-dioxygenase (EC 1.14.11.13): gibberellin 53 + 2-oxoglutarate + O2 = gibberellin 97 + succinate + CO2
   note: natural substrates
   ids: BRENDA BS375138
- procollagen-proline 4-dioxygenase (EC 1.14.11.2): hypoxia-inducible transcription factor + 2-oxoglutarate + O2 = hypoxia-inducible transcription factor trans-4-hydroxy-L-proline + succinate + CO2
   note: natural substrates, protein
   ids: BRENDA BS402701
- L-proline cis-4-hydroxylase (EC 1.14.11.56): L-pipecolate + 2-oxoglutarate + O2 = cis-5-hydroxypipecolate + cis-3-hydroxypipecolate + succinate + CO2
   note: natural substrates
   ids: BRENDA BS442445
- procollagen-proline 4-dioxygenase (EC 1.14.11.2): procollagen L-proline + 2-oxoglutarate + O2 = procollagen trans-(2S,4R)-4-hydroxy-L-proline + succinate + CO2
   note: natural substrates, protein
   ids: BRENDA BS402874
- hyoscyamine (6S)-dioxygenase (EC 1.14.11.11): L-hyoscyamine + 2-oxoglutarate + O2 = (6S)-hydroxyhyoscyamine + succinate + CO
   note: natural substrates
   ids: BRENDA BS461630
- procollagen-proline 3-dioxygenase (EC 1.14.11.7): L-proline-[collagen] + O2 = 3-hydroxy-L-proline-[collagen]
   note: natural substrates
   ids: BRENDA BS402744